Targets of HOS1
Saccharomyces cerevisiae S288C, Saccharomyces Genome Database

Regulator gene: YPR068C, histone deacetylase

Repressed targets (1):
- SMC3 (YJL074C), cohesin subunit SMC3: Western blot, mitotic anaphase
